Reaction class: C1c-C2b:O1a-*:C1y+C2b-C2b+C2b; C1y-C2b:O2x-*:C1c+C1y-C2b+C1c; O1a-O1a:C1c+*-*+O2a:*-*; O2x-O2a:C1y+*-*+O1a:C1y-C1c
KEGG reaction class RC01724 (atom-type changes at the reaction centre, the different atoms and the matched atoms)

Substrate-product pairs:
  12(S)-HPETE / Hepoxilin B3

Reactions:
  12(S)-HPETE <=> Hepoxilin B3 (R07040)
